# Interleukin 17 receptor A
Class: catalytic receptor
Family: IL-17 receptor family
Genes: human IL17RA; mouse Il17ra; rat Il17ra

Ligands:
Approved drug: brodalumab (antibody, binding, selective; pKd 9.2; human)